Ectonucleoside triphosphate diphosphohydrolase 3 (gene ENTPD3, UniProt O75355, HMDBP00086, locus 3p21.3); also called CD39 antigen-like 3, Ecto-ATP diphosphohydrolase 3, Ecto-ATPDase 3, Ecto-ATPase 3, Ecto-apyrase 3, HB6, NTPDase 3

Organism: Homo sapiens
EC: 3.6.1.5
Location: Membrane; Multi-pass membrane protein (Potential)
General function: Involved in hydrolase activity
Specific function: Has a threefold preference for the hydrolysis of ATP over ADP.
Domains: GDA1_CD39 (PF01150)

Reactions:
reaction R00086 (experimental data)
reaction R00122 (experimental data)
reaction R00155 (experimental data)
reaction R00159 (experimental data)
reaction R00328 (experimental data)
reaction R00335 (experimental data)
reaction R00514 (experimental data)
reaction R00569 (experimental data)
reaction R00719 (experimental data)
reaction R00961 (experimental data)
reaction R02092 (experimental data)
reaction R02095 (experimental data)

Associated metabolites:
Calcium; Magnesium; Adenosine monophosphate; Cytidine triphosphate; Cytidine monophosphate; Inosinic acid; Inosine triphosphate; Uridine triphosphate; Uridine 5'-monophosphate; Uridine 5'-diphosphate; Adenosine triphosphate; Guanosine diphosphate; 5-Thymidylic acid; Guanosine triphosphate; dTDP; ADP; Thymidine 5'-triphosphate; Guanosine monophosphate; Phosphate; CDP; Thymidine 3',5'-cyclic monophosphate; Water; IDP

Pathways:
Epstein-Barr virus infection (map05169); Purine metabolism (map00230); Pyrimidine metabolism (map00240)

Gene Ontology:
Cellular component: integral to membrane
Function: hydrolase activity; catalytic activity
Molecular function: hydrolase activity; ATP binding

References:
PMID 14702039, PMID 9676430, PMID 9675246, PMID 10231536, PMID 11300774